Reaction: 1,2-Diacyl-sn-glycerol(22:6(4Z,7Z,10Z,13Z,16Z,19Z)/16:0) + ATP = 1-4,7,10,13,16,19-docosahexaenoyl-2-hexadecanoyl-sn-glycerol-3-phosphate + ADP
Not balanced or not checked.
Compounds:
- 1,2-Diacyl-sn-glycerol(22:6(4Z,7Z,10Z,13Z,16Z,19Z)/16:0) (MNXM1091577; biggM:12dgr226n3160)
- ATP (MNXM3; chebi:30616), C10H12N5O13P3, charge -4, SMILES NC1=NC=NC2=C1N=CN2[C@@H]1O[C@H](COP(=O)([O-])OP(=O)([O-])OP(=O)([O-])[O-])[C@@H](O)[C@H]1O
- 1-4,7,10,13,16,19-docosahexaenoyl-2-hexadecanoyl-sn-glycerol-3-phosphate (MNXM1093584; biggM:pa226n3160)
- ADP (MNXM40333; chebi:456216), C10H12N5O10P2, charge -3, SMILES NC1=NC=NC2=C1N=CN2[C@@H]1O[C@H](COP(=O)([O-])OP(=O)([O-])[O-])[C@@H](O)[C@H]1O

The same reaction in each source database:
- BiGG: ADP C10H12N5O10P2 + H+ + 1-4,7,10,13,16,19-docosahexaenoyl-2-hexadecanoyl-sn-glycerol-3-phosphate = ATP C10H12N5O13P3 + 1,2-Diacyl-sn-glycerol(22:6(4Z,7Z,10Z,13Z,16Z,19Z)/16:0)

Names: Diacylglycerol kinase(22:6(4Z,7Z,10Z,13Z,16Z,19Z)/16:0)

Source identifiers: BiGG DAGK_DHA_PALM_c
MetaNetX MNXR155588
